cytisine
Rattus norvegicus, Comparative Toxicogenomics Database, MeSH C004712

Interactions in context:
- cytisine results in increased activity of [CHRNA3 protein binds to CHRNB4 protein] (PMID 11600638)
- cytisine inhibits the reaction [iodo-alpha-bungarotoxin binds to CHRNA7 protein] (PMID 19448648)

Effects on cell and tissue processes:
- [cytisine results in increased activity of [CHRNA3 protein binds to CHRNB4 protein]] which results in increased positive regulation of monoatomic ion transmembrane transport, in Ganglia, Spinal, Neurons, Cells, Cultured (PMID 11600638)
- cytisine results in increased positive regulation of monoatomic ion transmembrane transport, in Ganglia, Spinal, Neurons, Cells, Cultured (PMID 11600638)
- Mecamylamine inhibits the reaction [cytisine results in increased positive regulation of monoatomic ion transmembrane transport], in Ganglia, Spinal, Neurons, Cells, Cultured (PMID 11600638)
- [Mecamylamine results in decreased activity of [CHRNA4 protein binds to CHRNB2 protein]] inhibits the reaction [cytisine results in increased positive regulation of monoatomic ion transmembrane transport], in Ganglia, Spinal, Neurons, Cells, Cultured (PMID 11600638)
- [Diazinon affects response to xenobiotic stimulus] which results in decreased susceptibility to cytisine, in Neocortex (PMID 31251962)
- [Diazinon affects response to xenobiotic stimulus] which results in decreased susceptibility to cytisine, in Hippocampus (PMID 31251962)
